Pathway: proteasomal Pup-dependent pathway
Organism: Mycobacterium bovis (strain ATCC BAA-935 / AF2122/97)

Class: Protein degradation

Member: Proteasome-associated ATPase, gene mpa (BQ2027_MB2139C), UniProt P63346
  Function: ATPase which is responsible for recognizing, binding, unfolding and translocation of pupylated proteins into the bacterial 20S proteasome core particle. May be essential for opening the gate of the 20S proteasome via an interaction with its C-terminus, thereby allowing substrate entry and access to the site of proteolysis. Thus, the C-termini of the proteasomal ATPase may function like a 'key in a lock' to induce gate opening and therefore regulate proteolysis.
  Evidence for the pathway: by sequence model
Member: Pup--protein ligase, gene pafA (BQ2027_MB2124C), UniProt P64944, EC 6.3.1.19
  ATP + [prokaryotic ubiquitin-like protein]-L-glutamate + [protein]-L-lysine = ADP + phosphate + N(6)-([prokaryotic ubiquitin-like protein]-gamma-L-glutamyl)-[protein]-L-lysine.
  Function: Catalyzes the covalent attachment of the prokaryotic ubiquitin-like protein modifier Pup to the proteasomal substrate proteins, thereby targeting them for proteasomal degradation. This tagging system is termed pupylation. The ligation reaction involves the side-chain carboxylate of the C-terminal glutamate of Pup and the side-chain amino group of a substrate lysine.
  Evidence for the pathway: by sequence model
Member: Proteasome subunit alpha, gene prcA (BQ2027_MB2133C), UniProt Q7TZ14
  Regulation: The formation of the proteasomal ATPase ARC-20S proteasome complex, likely via the docking of the C-termini of ARC into the intersubunit pockets in the alpha-rings, may trigger opening of the gate for substrate entry. Interconversion between the open-gate and close-gate conformations leads to a dynamic regulation of the 20S proteasome proteolysis activity.
  Location: Cytoplasm
  Function: Component of the proteasome core, a large protease complex with broad specificity involved in protein degradation.
  Evidence for the pathway: by sequence model
Member: Proteasome subunit beta, gene prcB (BQ2027_MB2134C), UniProt Q7TZ13, EC 3.4.25.1
  Cleavage of peptide bonds with very broad specificity.
  Regulation: The formation of the proteasomal ATPase ARC-20S proteasome complex, likely via the docking of the C-termini of ARC into the intersubunit pockets in the alpha-rings, may trigger opening of the gate for substrate entry. Interconversion between the open-gate and close-gate conformations leads to a dynamic regulation of the 20S proteasome proteolysis activity.
  Location: Cytoplasm
  Function: Component of the proteasome core, a large protease complex with broad specificity involved in protein degradation.
  Evidence for the pathway: by sequence model
Member: Prokaryotic ubiquitin-like protein Pup, gene pup (BQ2027_MB2135C), UniProt Q7TZ12
  Function: Protein modifier that is covalently attached to lysine residues of substrate proteins, thereby targeting them for proteasomal degradation. The tagging system is termed pupylation.
  Evidence for the pathway: by sequence model
